Cell cycle in somatic cells vs
Aging of                         the inceptive cellular population: the relationship between stem cells and                         aging. Catherine E. Symonds, et al. Aging (Albany NY). 2009 Apr;1(4):372-381. PMC2806020, F1

(a) Cell cycle regulation in somatic cells: mitogen signaling through MAPK pathway activates cyclin D - CDK4/6 kinase activity hypophosphorylating Rb family member proteins. Hypophosphorylated Rb family member proteins bind to E2F transcription factors blocking the transcription of E2F-regulated genes. To surpass the R point cyclin E - CDK2 kinase activity is activated hyperphosphorylating Rb family member proteins. Hyperphosphorylated Rb family member proteins are unable to interact with E2F factors, allowing them to activate transcription of genes necessary in the progression of cell cycle. (b) Cell cycle regulation in ESCs as is currently understood. Mitogen signaling through MAPK pathways seems to be irrelevant in the progression of cell cycle. There is cell cycle-independent expression of cyclin E - CDK2 maintaining the hyperphosphorylated levels of Rb family member proteins. This results in cell cycle-independent expression of E2F-regulated genes. Cyclin B - CDC2 is the only CDK activity that appears to be regulated by the cell cycle. ESCs have shortened gap phases and an elongated S phase of the cell cycle, with an apparent lack in the R point for G1-S transition.

Candidate Homo sapiens genes, from OCR of the figure and alias matching: MAPK9, CCND2, MAPK1, MAPK12, E2F3, MAPK13, E2F4, E2F6, MAPK10, MAPK8, E2F2, POLD1, CCND3, E2F1, E2F8, CCND1, MAPK3, MAPK11, E2F5, E2F7, MAPK14
